Inversin (gene INVS, UniProt Q9Y283, HMDBP07741, locus 9q31); also called Inversion of embryo turning homolog, Nephrocystin-2

Organism: Homo sapiens
Location: Nucleus; Cytoplasm; Cytoplasm; Cytoplasm; Peripheral membrane protein; Membrane; cytoskeleton; cytoskeleton; spindle
General function: Involved in calmodulin binding
Specific function: Required for normal renal development and establishment of left-right axis. Probably acts as a molecular switch between different Wnt signaling pathways. Inhibits the canonical Wnt pathway by targeting cytoplasmic disheveled (DVL1) for degradation by the ubiquitin-proteasome. This suggests that it is required in renal development to oppose the repression of terminal differentiation of tubular epithelial cells by Wnt signaling
Domains: Ank (PF00023), IQ (PF00612)

Associated metabolites:
Calcium

References:
PMID 15489334, PMID 15164053, PMID 11935322, PMID 11941489, PMID 12872123, PMID 15852005